Metabolism of Cofactors and Vitamins:Porphyrin and chlorophyll metabolism in an organism that the file does not name
Subsystem of OptFlux repository model iCY1106, a genome-scale metabolic model of an organism that the file does not name. It holds 17 reactions and 19 genes.

- adenosine 5'-triphosphate + l-glutamate + trna(glu) ⇌ adenosine 5'-monophosphate + diphosphate + l-glutamyl-trna(glu) in the cytoplasm. glutamyl-tRNA synthetase (EC 6.1.1.17), encoded by MA-153-47.
- adenosine 5'-triphosphate + l-glutamine + trna(gln) ⇌ adenosine 5'-monophosphate + diphosphate + Glutaminyl-tRNA in the cytoplasm. glutaminyl-tRNA synthetase (EC 6.1.1.17), encoded by MA-297-510.
- adenosine 5'-triphosphate + l-glutamate + trna(glu) ⇌ diphosphate + adenosine 5'-monophosphate + l-glutamyl-trna(glu) in the mitochondrion. glutamyl-tRNA synthetase (EC 6.1.1.17), encoded by MA-153-211.
- 2 5-aminolevulinate → H+ + 2 H2O + porphobilinogen in the cytoplasm. Porphobilinogen synthase (EC 4.2.1.24), encoded by (MA-323-141) or (MA-090-43).
- H2O + 4 porphobilinogen ⇌ 4 ammonia + hydroxymethylbilane in the mitochondrion. Hydroxymethylbilane synthase (EC 2.5.1.61), encoded by MA-162-390.
- hydroxymethylbilane → H2O + uroporphyrinogen iii in the cytoplasm. Hydroxymethylbilane hydro-lyase(cyclizing) (EC 4.2.1.75), no gene assigned.
- 2 s-adenosyl-l-methionine + uroporphyrinogen iii → H+ + 2 s-adenosyl-l-homocysteine + precorrins in the cytoplasm. uroporphyrinogen-III C-methyltransferase (EC 2.1.1.107), encoded by (MA-072-42) or (MA-173-93).
- 4 H+ + uroporphyrinogen iii → 4 CO2 + coproporphyrinogen iii in the cytoplasm. Uroporphyrinogen decarboxylase (EC 4.1.1.37), encoded by (MA-153-116) or (MA-184-480).
- uroporphyrinogen i → 4 H+ + 4 CO2 + Coproporphyrinogen i in the cytoplasm. Uroporphyrinogen decarboxylase (EC 4.1.1.37), encoded by (MA-153-116) or (MA-184-480).
- nad+ + Coproporphyrinogen i → 5 H+ + NADH + Coproporphyrin I in the cytoplasm. no ec, no gene assigned.
- 2 H+ + oxygen + coproporphyrinogen iii → 2 CO2 + 2 H2O + protoporphyrinogen IX in the mitochondrion. coproporphyrinogen oxidase (EC 1.3.3.3), encoded by (MA-090-187) or (MA-297-230).
- 3 oxygen + protoporphyrinogen IX → 3 hydrogen peroxide + protoporphyrin in the mitochondrion. Protoporphyrinogen oxidase (EC 1.3.3.4), encoded by MA-213-188.
- protoporphyrin [mitochondrion] + iron(2+) [cytoplasm] → 2 H+ [cytoplasm] + heme b [mitochondrion]. Ferrochelatase (EC 4.99.1.1), encoded by MA-334-546.
- 2 H+ + heme b + Apocytochrome c → Cytochrome c? in the mitochondrion. Holocytochrome-c synthase (EC 4.4.1.17), encoded by (MA-173-123) or (MA-184-272).
- H+ + H2O + heme b + 2-trans,6-trans-farnesyl diphosphate → diphosphate + heme o in the cytoplasm. Heme O synthase (EC 2.5.1.-), encoded by MA-120-232.
- H2O + heme o → 4 H+ + heme a in the cytoplasm. cytochrome oxidase assembly factor COX15, encoded by MA-072-204.
- 4 H+ + oxygen + 4 iron(2+) → 2 H2O + 4 iron(3+) in the cytoplasm. ferritin heavy chain (EC 1.16.3.1), encoded by MA-334-252.